Kinetic measurements of one enzymatic reaction
Arabidopsis thaliana: thiamine diphosphokinase (EC 2.7.6.2), TPK1 (B9DGU7). Source: Thiamin pyrophosphokinase is required for thiamin cofactor activation in Arabidopsis (PMID 17611796).
  - forward direction; tissue seed; cofactor Mg2+; rate law Michaelis-Menten; recombinant; 37 °C; concentration(Mg2+) 0.025 M, Vmax 1.4e-13 mol/s, concentration(Thiamin) 0 to 0.0001 M, concentration(ATP) 0.036 M, Km(Thiamin) 9.6e-07 M
Arabidopsis thaliana: thiamine diphosphokinase (EC 2.7.6.2), TPK2 (F4IV16). Source: Thiamin pyrophosphokinase is required for thiamin cofactor activation in Arabidopsis (PMID 17611796).
  - forward direction; tissue seed; cofactor Mg2+; rate law Michaelis-Menten; recombinant; 37 °C; concentration(ATP) 0.036 M, concentration(Thiamin) 0 to 0.0001 M, concentration(Mg2+) 0.025 M, Km(Thiamin) 1.28e-06 M, Vmax 1.6e-13 mol/s
Schizosaccharomyces pombe: thiamine diphosphokinase (EC 2.7.6.2), tnr3 (P41888). Source: Schizosaccharomyces pombe thiamine pyrophosphokinase is encoded by gene tnr3 and is a regulator of thiamine metabolism, phosphate metabolism, mating, and growth (PMID 7499352).
  - forward direction; activated by Mg2+; rate law Michaelis-Menten; 37 °C; concentration(Mg2+) 0.01 M, Km(ATP) 0.0019 M, concentration(unknown compound) 0.1 to 0.2 mg/ml, concentration(ATP) 0 to 0.004 M, concentration(Thiamin) 4e-05 M
  - forward direction; activated by Mg2+; rate law Michaelis-Menten; 37 °C; Km(Mg2+) 0.003 M, concentration(Mg2+) 0 to 0.01 M, concentration(Thiamin) 4e-05 M, concentration(ATP) 0.004 M, concentration(unknown compound) 0.1 to 0.2 mg/ml
  - forward direction; activated by Mg2+; rate law Michaelis-Menten; 37 °C; concentration(Mg2+) 0.01 M, concentration(Thiamin) 0 to 4e-05 M, Km(Thiamin) 6e-06 M, concentration(unknown compound) 0.1 to 0.2 mg/ml, concentration(ATP) 0.004 M
  - forward direction; activated by Mg2+

Reaction: ATP + Thiamin <-> AMP + Thiamine diphosphate (SABIO-RK)